# Fabp3, fatty acid binding protein 3, muscle and heart (Mus musculus)

Lipid-related gene in the LIPID MAPS Proteome Database (LMP000975). Gene ID 14077. UniProt P11404.

Synonyms: Fabph-1; Fabph-4; Fabph1; Fabph4; H-FABP; Mdgi
Alternate names: fatty acid-binding protein, heart; fatty acid-binding protein 3; mammary-derived growth inhibitor; fatty acid binding protein heart 1; fatty acid binding protein heart 4; heart-type fatty acid-binding protein
Map Location: 4 D2.2 4 63.43 cM
Function: FABP are thought to play a role in the intracellular transport of long-chain fatty acids and their acyl-CoA esters.
Similarity: Belongs to the calycin superfamily. Fatty-acid binding protein (FABP) family. {ECO:0000305}.
Subcellular Location: Cytoplasm.
KEGG pathways: PPAR signaling pathway
GO function: lipid binding (IEA); transporter activity (IEA)
GO process: cholesterol homeostasis (IMP); long-chain fatty acid import (IMP); phospholipid homeostasis (IMP); positive regulation of phospholipid biosynthetic process (IC); regulation of fatty acid oxidation (IMP); regulation of phosphatidylcholine biosynthetic process (IGI)
GO component: cytosol (TAS)
Domains: Calycin; Calycin-like; Cytosolic fatty-acid binding; Lipocalin/cytosolic fatty-acid binding domain